YBX1: innate immunity interactions
Curated in InnateDB. Organism: Homo sapiens.

- AKT1 interacts with YBX1 (physical association). coimmunoprecipitation, PMID 15806160; affinity chromatography technology, PMID 15806160
- BMI1 interacts with YBX1 (physical association). coimmunoprecipitation, epithelial cell, prostate gland, PMID 24457600; affinity chromatography technology, PMID 24457600
- Complex of 7 interactors (physical association). anti bait coimmunoprecipitation, epithelial cell, cervical cancer cell line, PMID 27607350
- EZH2 interacts with YBX1 (physical association). anti bait coimmunoprecipitation, epithelial cell, prostate gland, PMID 24457600; affinity chromatography technology, PMID 24457600
- PCNA interacts with YBX1 (physical association). pull down, epidermal cell, oral cancer cell line, PMID 9927044; anti bait coimmunoprecipitation, epidermal cell, oral cancer cell line, PMID 9927044; affinity chromatography technology, PMID 9927044
- Phosphorylation of YBX1 by AKT1 (phosphorylation reaction; AKT1 as enzyme, YBX1 as enzyme target). in-gel kinase assay, PMID 15806160
- RNF2 interacts with YBX1 (physical association). anti bait coimmunoprecipitation, epithelial cell, prostate gland, PMID 24457600; affinity chromatography technology, PMID 24457600
- SUZ12 interacts with YBX1 (physical association). anti bait coimmunoprecipitation, epithelial cell, prostate gland, PMID 24457600; affinity chromatography technology, PMID 24457600
- TP53 interacts with YBX1 (physical association). pull down, epidermal cell, oral cancer cell line, PMID 11175333; affinity chromatography technology, PMID 11175333; affinity chromatography technology, PMID 21344396; affinity chromatography technology, PMID 23443559; affinity chromatography technology, PMID 25144556
- YBX1 interacts with IRF1 (physical association). anti bait coimmunoprecipitation, epithelial cell, melanoma cell line, PMID 21245151; affinity chromatography technology, PMID 21245151
- YBX1 interacts with TPT1 (physical association). anti bait coimmunoprecipitation, epithelial cell, cervical cancer cell line, PMID 27607350
- YBX1 physically interacts with SREK1 (physical interaction). pull down, PMID 14559993